Organisms with evidence: Homo sapiens, Arabidopsis thaliana
Source: MetaCyc
The source copy stores no step order; order and directions below are inferred from shared metabolites.

Steps:
1. UDP-N-acetyl-α-D-glucosamine + Man5GlcNAc2-[protein] (isomer 5A1,2) => H+ + Man5GlcNAc3-[protein] + UDP (EC 2.4.1.101)
   enzyme: α-1,3-mannosyl-glycoprotein 2-β-N-acetylglucosaminyltransferase [Homo sapiens], encoded by MGAT1 (P26572); cofactors: Mn2+; located in Golgi apparatus, Golgi membrane
   enzyme: α-1,3-mannosyl-glycoprotein 2-β-N-acetylglucosaminyltransferase [Arabidopsis thaliana], encoded by GNTI (At4g38240)
2. Man5GlcNAc3-[protein] + 2 H2O => Man3GlcNAc3-[protein] + 2 α-D-mannopyranose (EC 3.2.1.114)
   enzyme: mannosyl-oligosaccharide 1,3-1,6-α-mannosidase [Homo sapiens], encoded by MAN2A1 (Q16706); cofactors: Zn2+; inhibited by swainsonine, 1-deoxymannojirimycin; located in membrane, Golgi apparatus
   enzyme: mannosyl-oligosaccharide 1,3-1,6-α-mannosidase [Arabidopsis thaliana], encoded by GMII (At5g14950); cofactors: Zn2+; inhibited by swainsonine, Cu2+; located in Golgi apparatus
   enzyme: mannosyl-oligosaccharide 1,3-1,6-α-mannosidase [Homo sapiens], encoded by MAN2A2 (P49641)
3. UDP-N-acetyl-α-D-glucosamine + Man3GlcNAc3-[protein] => Man3GlcNAc4-[protein] + UDP + H+ (EC 2.4.1.143)
   enzyme: α-1,6-mannosyl-glycoprotein 2-β-N-acetylglucosaminyltransferase [Homo sapiens], encoded by MGAT2 (Q10469); located in membrane, Golgi apparatus
   enzyme: α-1,6-mannosyl-glycoprotein 2-β-N-acetylglucosaminyltransferase [Arabidopsis thaliana], encoded by GNT2 (At2g05320)
4. UDP-α-D-xylose + Man3GlcNAc4-[protein] => a β-D-GlcNAc-(1→2)-α-D-Man-(1→3)-[β-D-GlcNAc-(1→2)-α-D-Man-(1→6)]-[β-D-Xyl-(1→2)]-β-D-Man-(1→4)-β-D-GlcNAc-(1→4)-β-D-GlcNAc}-N-Asn-[protein] + H+ + UDP (EC 2.4.2.38)
   enzyme: glycoprotein 2-β-D-xylosyltransferase [Arabidopsis thaliana], encoded by XYLT (At5g55500); inhibited by UDP (competitive), UDP-α-D-glucose; located in Golgi membrane
5. UDP-α-D-xylose + Man5GlcNAc3-[protein] => a β-D-GlcNAc-(1→2)-α-D-Man-(1→3)-[α-D-Man-(1→3)-[α-D-Man-(1→6)]-α-D-Man-(1→6)]-[β-D-Xyl-(1→2)]-β-D-Man-(1→4)-β-D-GlcNAc-(1→4)-α-D-GlcNAc-N-Asn-[protein] + H+ + UDP (EC 2.4.2.38)
   enzyme: glycoprotein 2-β-D-xylosyltransferase [Arabidopsis thaliana], encoded by XYLT (At5g55500); inhibited by UDP (competitive), UDP-α-D-glucose; located in Golgi membrane
   follows step 1
6. a β-D-GlcNAc-(1→2)-α-D-Man-(1→3)-[α-D-Man-(1→3)-[α-D-Man-(1→6)]-α-D-Man-(1→6)]-[β-D-Xyl-(1→2)]-β-D-Man-(1→4)-β-D-GlcNAc-(1→4)-α-D-GlcNAc-N-Asn-[protein] + 2 H2O => a β-D-GlcNAc-(1→2)-α-D-Man-(1→3)-[α-D-Man-(1→6)]-[β-D-Xyl-(1→2)]-β-D-Man-(1→4)-β-D-GlcNAc-(1→4)-β-D-GlcNAc-N-Asn-[protein] + 2 α-D-mannopyranose (EC 3.2.1.114)
   enzyme: mannosyl-oligosaccharide 1,3-1,6-α-mannosidase [Arabidopsis thaliana], encoded by GMII (At5g14950); cofactors: Zn2+; inhibited by Cu2+, swainsonine; located in Golgi apparatus
7. UDP-α-D-xylose + Man3GlcNAc3-[protein] => a β-D-GlcNAc-(1→2)-α-D-Man-(1→3)-[α-D-Man-(1→6)]-[β-D-Xyl-(1→2)]-β-D-Man-(1→4)-β-D-GlcNAc-(1→4)-β-D-GlcNAc-N-Asn-[protein] + UDP + H+ (EC 2.4.2.38)
   enzyme: glycoprotein 2-β-D-xylosyltransferase [Arabidopsis thaliana], encoded by XYLT (At5g55500); inhibited by UDP (competitive), UDP-α-D-glucose; located in Golgi membrane
   follows step 2
8. UDP-N-acetyl-α-D-glucosamine + a β-D-GlcNAc-(1→2)-α-D-Man-(1→3)-[α-D-Man-(1→6)]-[β-D-Xyl-(1→2)]-β-D-Man-(1→4)-β-D-GlcNAc-(1→4)-β-D-GlcNAc-N-Asn-[protein] => a β-D-GlcNAc-(1→2)-α-D-Man-(1→3)-[β-D-GlcNAc-(1→2)-α-D-Man-(1→6)]-[β-D-Xyl-(1→2)]-β-D-Man-(1→4)-β-D-GlcNAc-(1→4)-β-D-GlcNAc}-N-Asn-[protein] + UDP + H+ (EC 2.4.1.143)
   enzyme: α-1,6-mannosyl-glycoprotein 2-β-N-acetylglucosaminyltransferase [Arabidopsis thaliana], encoded by GNT2 (At2g05320)
   follows step 6
9. GDP-β-L-fucose + a β-D-GlcNAc-(1→2)-α-D-Man-(1→3)-[β-D-GlcNAc-(1→2)-α-D-Man-(1→6)]-[β-D-Xyl-(1→2)]-β-D-Man-(1→4)-β-D-GlcNAc-(1→4)-β-D-GlcNAc}-N-Asn-[protein] => a β-D-GlcNAc-(1→2)-α-D-Man-(1→3)-[β-D-GlcNAc-(1→2)-α-D-Man-(1→6)]-[β-D-Xyl-(1→2)]-β-D-Man-(1→4)-β-D-GlcNAc-(1→4)-[α-L-Fuc-(1→3)]-β-D-GlcNAc}-N-Asn-[protein] + H+ + GDP (EC 2.4.1.214)
   enzyme: glycoprotein 3-α-L-fucosyltransferase [Arabidopsis thaliana], encoded by FUT11 (At3g19280), FUT12 (At1g49710)
   follows step 4
10. 2 UDP-α-D-galactose + a β-D-GlcNAc-(1→2)-α-D-Man-(1→3)-[β-D-GlcNAc-(1→2)-α-D-Man-(1→6)]-[β-D-Xyl-(1→2)]-β-D-Man-(1→4)-β-D-GlcNAc-(1→4)-[α-L-Fuc-(1→3)]-β-D-GlcNAc}-N-Asn-[protein] => a β-D-Gal-(1→3)-β-D-GlcNAc-(1→2)-α-D-Man-(1→3)-[β-D-Gal-(1→3)-β-D-GlcNAc-(1→2)-α-D-Man-(1→6)]-[β-D-Xyl-(1→2)]-β-D-Man-(1→4)-β-D-GlcNAc-(1→4)-[α-L-Fuc-(1→3)]-β-D-GlcNAc-N-Asn-[protein] + 2 UDP + 2 H+ (EC 2.4.1.86)
   enzyme: N-acetyl-β-D-glucosaminide β-(1,3)-galactosyltransferase [Arabidopsis thaliana], encoded by GALT1 (At1g26810); located in Golgi lumen
11. 2 GDP-β-L-fucose + a β-D-Gal-(1→3)-β-D-GlcNAc-(1→2)-α-D-Man-(1→3)-[β-D-Gal-(1→3)-β-D-GlcNAc-(1→2)-α-D-Man-(1→6)]-[β-D-Xyl-(1→2)]-β-D-Man-(1→4)-β-D-GlcNAc-(1→4)-[α-L-Fuc-(1→3)]-β-D-GlcNAc-N-Asn-[protein] => a β-D-Gal-(1→3)-[α-L-Fuc-(1→4)]-β-D-GlcNAc-(1→2)-α-D-Man-(1→3)-[β-D-Gal-(1→3)-[α-L-Fuc-(1→4)]-β-D-GlcNAc-(1→2)-α-D-Man-(1→6)]-[β-D-Xyl-(1→2)]-β-D-Man-(1→4)-β-D-GlcNAc-(1→4)-[α-L-Fuc-(1→3)]-β-D-GlcNAc-N-Asn-[protein] + 2 GDP + 2 H+ (EC 2.4.1.65)
   enzyme: 3-galactosyl-N-acetylglucosaminide 4-α-L-fucosyltransferase [Arabidopsis thaliana], encoded by FUT13 (At1g71990); cofactors: Mn2+

Genes (12): MGAT1, GNTI, MAN2A1, GMII, MAN2A2, MGAT2, GNT2, XYLT, FUT11, FUT12, GALT1, FUT13

The pathway described above is: complex N-linked glycan biosynthesis (plants)

Identifier: PWY-7920
Pathway class: Protein Glycosylation
Expected taxonomic range: Viridiplantae
